P-selectin (gene SELP, UniProt P16109, HMDBP02132, locus 1q22-q25); also called CD62 antigen-like family member P, CD62P antigen, GMP-140, Granule membrane protein 140, LECAM3, Leukocyte-endothelial cell adhesion molecule 3, PADGEM, Platelet activation dependent granule-external membrane protein

Organism: Homo sapiens
Type: enzyme
Location: Membrane; Single-pass type I membrane protein
General function: Involved in binding
Specific function: Ca(2+)-dependent receptor for myeloid cells that binds to carbohydrates on neutrophils and monocytes. Mediates the interaction of activated endothelial cells or platelets with leukocytes. The ligand recognized is sialyl-Lewis X. Mediates rapid rolling of leukocyte rolling over vascular surfaces during the initial steps in inflammation through interaction with PSGL1
Domains: Sushi (PF00084), Lectin_C (PF00059)

Associated metabolites
3-O-Sulfogalactosylceramide (d18:1/24:0) (PMID 9851547); Clopidogrel; Sialyl-Lewis X

Gene Ontology
Component: membrane; cell part
Function: binding
Process: cell adhesion; cellular process

References
PMID 16710414, PMID 10391209, PMID 16263699, PMID 7585949, PMID 7585950, PMID 7559387, PMID 11081633, PMID 2466574, PMID 7684381, PMID 11237770, PMID 15769472, PMID 8901515, PMID 7505680, PMID 9668170, PMID 14681304